Organism: Homo sapiens

Subunits
Catenin beta-1 (CTNNB1, UniProt P35222). Involved in signal transduction through the Wnt pathway. Nuclear beta-catenin it involved in transcriptional regulation by association with transcription factors of the TCF/LEF family
Transcription factor 7-like 2 (TCF7L2, UniProt Q9NQB0). Participates in the Wnt signaling pathway and modulates MYC expression by binding to its promoter in a sequence-specific manner. Acts as repressor in the absence of CTNNB1, and as activator in its presence. Activates transcription from promoters with several copies of the Tcf motif 5'-CCTTTGATC-3' in the presence of CTNNB1. TLE1, TLE2, TLE3 and TLE4 repress transactivation mediated by TCF7L2/TCF4 and CTNNB1. Expression of dominant-negative mutants results in cell-cycle arrest in G1. Necessary for the maintenance of the epithelial stem-cell compartment of the small intestine.

Enzyme or complex: Bipartite complex (TFC4, CTNNB1)